buthionine sulfoximine ethyl ester
Homo sapiens, Comparative Toxicogenomics Database, MeSH C065566

Interactions in context:
- ABCC1 protein results in increased susceptibility to buthionine sulfoximine ethyl ester (PMID 12504668)
- buthionine sulfoximine ethyl ester promotes the reaction [ABCC1 protein results in increased export of Glutathione] (PMID 12504668)
- buthionine sulfoximine ethyl ester promotes the reaction [ABCC1 protein results in increased susceptibility to Chlorambucil] (PMID 12504668)
- buthionine sulfoximine ethyl ester promotes the reaction [ABCC1 protein results in increased susceptibility to Doxorubicin] (PMID 12504668)
- GCLC protein inhibits the reaction [buthionine sulfoximine ethyl ester promotes the reaction [ABCC1 protein results in increased export of Glutathione]] (PMID 12504668)
